Relations of Homo sapiens DPY30 in Comparative Toxicogenomics Database, through Pathway Commons
Pathway Commons computed the links between genes from records about chemicals. Many just mean that two genes share a chemical or a treatment in the cited papers.

DPY30 has its state changed by AQP7 [PMID 11972053, 32406909]; AQP9 [PMID 11972053, 19341753, 32406909]; AS3MT [PMID 28537708, 32406909]; CTSL [PMID 23968587, 32406909]; GSTO1 [PMID 16930657, 32406909]; PNP [PMID 12928150, 19248796, 32406909]; SLCO1B1 [PMID 16479312, 32406909].
DPY30 is affected by 17beta-estradiol [PMID 23019147]; 2,4,6-tribromophenol [PMID 31675489]; 2,4-dibromophenyl 2,4,6-tribromophenyl ether [PMID 31675489]; 2-methylcholine [PMID 21179406]; Aflatoxin B2 alpha [PMID 30157460]; Lactic Acid [PMID 30851411]; arsenite(3-) [PMID 32406909]; azoxystrobin [PMID 33512557]; carbamazepine [PMID 25979313]; copper(II) sulfate [PMID 19549813]; dicrotophos [PMID 28302478]; doxorubicin [PMID 29803840]; ivermectin [PMID 32959892]; picoxystrobin [PMID 33512557]; quercetin [PMID 21632981]; rotenone [PMID 33512557].
DPY30 is in a complex with G3BP1.